Data on one enzyme class from the literature (BRENDA) (part 2 of 3)

Geng, Y.Q.; Li, T.T.; Liu, X.Y.; Li, Z.H.; Fu, Y.C. SIRT1 and SIRT5 activity expression and behavioral responses to calorie restriction (2011), J. Cell. Biochem., 112, 3755-3761.
Organisms: Rattus norvegicus
Expression: up-regulated (enhanced expression of SIRT5 in the cerebral tissue of calorie restriction rats compared with rats that remained fed ad libitum)
Localisation: nucleus (SIRT1 is located in the nucleus of cerebral cortex neurons)
Source tissue: neuron (SIRT1 is located in the nucleus of cerebral cortex neurons)

Zhao, X.; Allison, D.; Condon, B.; Zhang, F.; Gheyi, T.; Zhang, A.; Ashok, S.; Russell, M.; MacEwan, I.; Qian, Y.; Jamison, J.A.; Luz, J.G. The 2.5 A crystal structure of the SIRT1 catalytic domain bound to nicotinamide adenine dinucleotide (NAD+) and an indole (EX527 analogue) reveals a novel mechanism of histone deacetylase inhibition (2013), J. Med. Chem., 56, 963-969.
Organisms: Homo sapiens
Inhibitors (-): 6-chloro-2,3,4,9-tetrahydro-1H-carbazole-1-carboxamide
Crystal structure: hanging drop vapor diffusion using a 1:1 drop ratio. The 2.5 A crystal structure of the SIRT1 catalytic domain bound to NAD+ and 6-chloro-2,3,4,9-tetrahydro-1H-carbazole-1-carboxamide (EX527)
Cloning: a gene encoding the C-terminally His-tagged SIRT1 catalytic domain is expressed in SF9 cells

Schlicker, C.; Gertz, M.; Papatheodorou, P.; Kachholz, B.; Becker, C.F.; Steegborn, C. Substrates and regulation mechanisms for the human mitochondrial sirtuins Sirt3 and Sirt5 (2008), J. Mol. Biol., 382, 790-801.
Organisms: Homo sapiens
Natural substrates and products: NAD+ + [glutamate dehydrogenase]-N6-acetyl-L-lysine -> nicotinamide + [glutamate dehydrogenase]-L-lysine + 2'-O-acetyl-ADP-ribose (Sirt3 can deacetylate and thereby activate a central metabolic regulator in the mitochondrial matrix, glutamate dehydrogenase); NAD+ + [isocitrate dehydrogenase 2]-N6-acetyl-L-lysine -> nicotinamide + [isocitrate dehydrogenase 2]-L-lysine + 2'-O-acetyl-ADP-ribose (Sirt3 can deacetylate and activate isocitrate dehydrogenase 2, an enzyme that promotes regeneration of antioxidants and catalyzes a key regulation point of the citric acid cycle)
Substrates and products: Sirt3 has almost no activity against acetylated cytochrome c; NAD+ + [glutamate dehydrogenase]-N6-acetyl-L-lysine -> nicotinamide + [glutamate dehydrogenase]-L-lysine + 2'-O-acetyl-ADP-ribose; NAD+ + [isocitrate dehydrogenase 2]-N6-acetyl-L-lysine -> nicotinamide + [isocitrate dehydrogenase 2]-L-lysine + 2'-O-acetyl-ADP-ribose
Function: metabolism (the enzyme can regulate flux and anapleurosis of this central metabolic cycle)
Localisation: mitochondrion (Sirt5 can be translocated into the mitochondrial intermembrane space, but also into the matrix)
Cloning: expression in Escherichia coli

Moniot, S.; Schutkowski, M.; Steegborn, C. Crystal structure analysis of human Sirt2 and its ADP-ribose complex (2013), J. Struct. Biol., 182, 136-143.
Organisms: Homo sapiens
Crystal structure: Sirt2 is crystallized in complex with the product analog, ADP-ribose, and this crystal structure is solved at 2.3 A resolution

Li, X.; Zhang, S.; Blander, G.; Tse, J.G.; Krieger, M.; Guarente, L. SIRT1 deacetylates and positively regulates the nuclear receptor LXR (2007), Mol. Cell., 28, 91-106.
Organisms: Homo sapiens
Natural substrates and products: NAD+ + [nuclear receptor LXR]-N6-acetyl-L-lysine -> nicotinamide + [nuclear receptor LXR]-L-lysine + 2'-O-acetyl-ADP ribose (SIRT1 positively regulates liver X receptors (LXRs) by deacetylation at lysine. Deacetylation of liver X receptors (LXRs) by SIRT1 may be a mechanism that affects atherosclerosis and other agingassociated diseases)
Substrates and products: NAD+ + [nuclear receptor LXRalpha]-N6-acetyl-L-lysine432 -> nicotinamide + [nuclear receptor LXRalpha]-L-lysine432 + 2'-O-acetyl-ADP ribose; NAD+ + [nuclear receptor LXRbeta]-N6-acetyl-L-lysine433 -> nicotinamide + [nuclear receptor LXRbeta]-L-lysine433 + 2'-O-acetyl-ADP ribose

Lutz, M.I.; Milenkovic, I.; Regelsberger, G.; Kovacs, G.G. Distinct patterns of sirtuin expression during progression of Alzheimer's disease (2014), Neuromolecular Med., 16, 405-414.
Organisms: Homo sapiens
Expression: expression of SIRT3 shows a strong negative correlation with the progression of Alzheimer’s disease (up-regulated)

Guan, X.; Lin, P.; Knoll, E.; Chakrabarti, R. Mechanism of inhibition of the human sirtuin enzyme SIRT3 by nicotinamide: computational and experimental studies (2014), PLoS One, 15, e107729.
Organisms: Homo sapiens
Substrates and products: NAD+ + TRSG(N6-acetyl)KVMRRLLR -> nicotinamide + TRSGKVMRRLLR + 2'-O-acetyl-ADP-ribose (acetylated substrate peptide based on the sequence of acetyl-coenzyme A synthetase 2)
Inhibitors (-): Isonicotinamide (weak competitive inhibitor of hSIRT3 with respect to NAD+ in vitro; weak inhibitor); nicotinamide (mixed noncompetitive inhibitor. Inhibition of SIRT3 involves apparent competition between the inhibitor and the enzyme cofactor NAD+; predominantly noncompetitive inhibitor)
IC50: 0.0367 mM for nicotinamide (pH 8, 37°C); 0.0681 mM for nicotinamide (pH 8, 37°C); 12200 mM for Isonicotinamide (pH 8, 37°C, weak inhibitor); 13800 mM for Isonicotinamide (pH 8, 37°C, weak competitive inhibitor of hSIRT3 with respect to NAD+ in vitro)

Fischer, F.; Gertz, M.; Suenkel, B.; Lakshminarasimhan, M.; Schutkowski, M.; Steegborn, C. Sirt5 deacylation activities show differential sensitivities to nicotinamide inhibition (2012), PLoS One, 7, e45098.
Organisms: Homo sapiens
Substrates and products: NAD+ + TRSG(N6-acetyl)KVMR -> nicotinamide + TRSGKVMR + 2'-O-acetyl-ADP-ribose (peptide based on an acetyl-CoA synthetase 2 acetylation site)
Inhibitors (-): nicotinamide (0.5 mM, complete inhibition)
IC50: 0.043 mM for nicotinamide (pH 7.8, 37°C, substrate: TRSG(N6-acetyl)KVMR)
pH optimum: 7.8 (assay at)
Temperature optimum: 37 °C (assay at)

Gertz, M.; Nguyen, G.T.; Fischer, F.; Suenkel, B.; Schlicker, C.; Fränzel, B.; Tomaschewski, J.; Aladini, F.; Becker, C.; Wolters, D.; Steegborn, C. A molecular mechanism for direct sirtuin activation by resveratrol (2012), PLoS One, 7, e49761.
Organisms: Homo sapiens
Inhibitors (-): fisetin; resveratrol (inhibits deacetylase activity)
Crystal structure: crystal structure of Sirt3 in complex with fluor-de-Lys peptide and resveratrol and crystal structure of Sirt3 in complex with fluor-de-Lys peptide and piceatannol
Cloning: expression in Escherichia coli

Onyango, P.; Celic, I.; McCaffery, J.M.; Boeke, J.D.; Feinberg, A.P. SIRT3, a human SIR2 homologue, is an NAD-dependent deacetylase localized to mitochondria (2002), Proc. Natl. Acad. Sci. USA, 99, 13653-13658.
Organisms: Homo sapiens
Natural substrates and products: NAD+ + [chicken erythrocyte histone]-N6-acetyl-L-lysine -> nicotinamide + [protein]-L-lysine + 2'-O-acetyl-ADP ribose
Substrates and products: NAD+ + [chicken erythrocyte histone]-N6-acetyl-L-lysine -> nicotinamide + [protein]-L-lysine + 2'-O-acetyl-ADP ribose
Localisation: mitochondrion SIRT3 is localized to the inner membrane of the mitochondria

Guo, X.; Kesimer, M.; Tolun, G.; Zheng, X.; Xu, Q.; Lu, J.; Sheehan, J.K.; Griffith, J.D.; Li, X. The NAD(+)-dependent protein deacetylase activity of SIRT1 is regulated by its oligomeric status (2012), Sci. Rep., 2, 640.
Organisms: Mus musculus
Post-translational modification: phosphoprotein (phosphorylation of Thr522 is an important allosteric mechanism to activate SIRT1 in response to stress. While non-phosphorylation of this residue leads to formation of less-active oligomers, phosphorylation helps to maintain the monomeric status of SIRT1, resulting in increased activity)

Cohen, H.Y.; Miller, C.; Bitterman, K.J.; Wall, N.R.; Hekking, B.; Kessler, B.; Howitz, K.T.; Gorospe, M.; de Cabo, R.; Sinclair, D.A.; Science 305, 390-392 (2004) Calorie restriction promotes mammalian cell survival by inducing the SIRT1 deacetylase
Organisms: Homo sapiens, Rattus norvegicus
Natural substrates and products: NAD+ + [DNA repair factor Ku70]-N6-acetyl-L-lysine382 -> nicotinamide + [DNA repair factor Ku70]-L-lysine382 + 2'-O-acetyl-ADP-ribose [Homo sapiens, Rattus norvegicus]
Function: metabolism (caloric restriction can extend life-span by inducing SIRT1 expression and promoting the long-term survival of irreplaceable cells) [Homo sapiens, Rattus norvegicus]
Expression: up-regulated (expression of SIRT1 is induced in human cells that are treated with human serum. Insulin and insulin-like growth factor 1 (IGF-1) attenuate this response) [Homo sapiens]; up-regulated (expression of SIRT1 is induced in rat cells that are treated with rat serum. Insulin and insulin-like growth factor 1 (IGF-1) attenuate this response) [Rattus norvegicus]; up-regulated (tissues are extracted from 12-month-old rats that had either been fed ad libitum (AL) or a caloric restriction diet (CR, 60% of AL) since weaning. Compared to expression in AL animals, SIRT1 expression is higher in many tissues of the CR animals, including brain, visceral fat pads, kidney, and liver) [Rattus norvegicus]
Source tissue: brain [Rattus norvegicus]; kidney [Rattus norvegicus]; liver [Rattus norvegicus]; visceral fat [Rattus norvegicus]

Yamagata, K.; Goto, Y.; Nishimasu, H.; Morimoto, J.; Ishitani, R.; Dohmae, N.; Takeda, N.; Nagai, R.; Komuro, I.; Suga, H.; Nureki, O. Structural basis for potent inhibition of SIRT2 deacetylase by a macrocyclic peptide inducing dynamic structural change (2014), Structure, 22, 345-352.
Organisms: Homo sapiens
Inhibitors (-): macrocyclic peptide inhibitor S2iL5 (the inhibitor binds to the active site of SIRT2 through extensive interactions. The inhibitor induces an open-to-closed domain movement and a helix-to-coil transition in a SIRT2-specific region)
Crystal structure: crystallization at 4°C by the sitting-drop vapor diffusion method. Crystal structure of human SIRT2 in complex with a macrocyclic peptide inhibitor S2iL5, at 2.5 A resolution

Rumpf, T.; Gerhardt, S.; Einsle, O.; Jung, M. Seeding for sirtuins: microseed matrix seeding to obtain crystals of human Sirt3 and Sirt2 suitable for soaking (2015), Acta Crystallogr. Sect. F, 71, 1498-1510.
Organisms: Homo sapiens
Natural substrates and products: NAD+ + [protein]-N6-acyl-L-lysine -> nicotinamide + [protein]-L-lysine + 2'-O-acyl-ADP-ribose
Cofactors: NAD+ (dependent on)
Metals and ions: Zn2+ (contains Zn2+)
Crystal structure: in complex with ADP ribose, microseed matrix seeding, using 17.5% (w/v) PEG 10000, 0.1 M ammonium acetate in 0.1 M bis-Tris buffer pH 6.8 at 20°C; in complex with ADP ribose, microseed matrix seeding, using 25% (w/v) PEG 3350, 0.2 M MgCl2 in 0.1 M bis-Tris buffer pH 5.5
Cloning: expressed in Escherichia coli BL21(DE3) CodonPlus RIPL cells
Purification: HisTrap column chromatography and Superdex S75 gel filtration

Bhalla, S.; Gordon, L.I. Functional characterization of NAD dependent de-acetylases SIRT1 and SIRT2 in B-cell chronic lymphocytic leukemia (CLL) (2016), Cancer Biol. Ther., 17, 300-309.
Organisms: Homo sapiens
Natural substrates and products: NAD+ + [protein]-N6-acyl-L-lysine -> nicotinamide + [protein]-L-lysine + 2'-O-acyl-ADP-ribose
Cofactors: NAD+ (dependent on)
Inhibitors (-): EX-527; sirtinol
Function: physiological function (enzyme expression is crucial for the survival of the cell)
Expression: up-regulated (isoform SIRT1 mRNA is upregulated in chronic lymphocytic leukemia)
Source tissue: B-cell; B-cell chronic lymphocytic leukemia cell; JVM-3 cell; MEC-2 cell

Yang, H.; Zhou, L.; Shi, Q.; Zhao, Y.; Lin, H.; Zhang, M.; Zhao, S.; Yang, Y.; Ling, Z.Q.; Guan, K.L.; Xiong, Y.; Ye, D. SIRT3-dependent GOT2 acetylation status affects the malate-aspartate NADH shuttle activity and pancreatic tumor growth (2015), EMBO J., 34, 1110-1125.
Organisms: Homo sapiens
Natural substrates and products: NAD+ + [glutamate oxaloacetate transaminase 2]-N6-acetyl-L-lysine -> nicotinamide + [glutamate oxaloacetate transaminase 2]-L-lysine + 2'-O-acyl-ADP-ribose (isoform SIRT3 is the major deacetylase of glutamate oxaloacetate transaminase 2)
Expression: down-regulated (isoform SIRT3 expression is reduced in human pancreatic tumors)
Localisation: mitochondrion
Source tissue: HEK-293T cell

Lee, Y.H.; Chen, H.Y.; Su, L.J.; Chueh, P.J. Sirtuin 1 (SIRT1) deacetylase activity and NAD+/NADH ratio are imperative for capsaicin-mediated programmed cell death (2015), J. Agric. Food Chem., 63, 7361-7370.
Organisms: Homo sapiens
Natural substrates and products: NAD+ + [protein]-N6-acyl-L-lysine -> nicotinamide + [protein]-L-lysine + 2'-O-acyl-ADP-ribose
Substrates and products: NAD+ + [protein]-N6-acyl-L-lysine -> nicotinamide + [protein]-L-lysine + 2'-O-acyl-ADP-ribose
Function: malfunction SIRT1 depletion by RNA interference attenuates capsaicin-induced apoptosis in A-549 cancer cells and autophagy in MRC-5 cells
Source tissue: A-549 cell; fetus; lung fetal lung cell; MRC-5 cell

Lu, Z.; Chen, Y.; Aponte, A.M.; Battaglia, V.; Gucek, M.; Sack, M.N. Prolonged fasting identifies heat shock protein 10 as a sirtuin 3 substrate: elucidating a new mechanism linking mitochondrial protein acetylation to fatty acid oxidation enzyme folding and function (2015), J. Biol. Chem., 290, 2466-2476.
Organisms: Mus musculus
Natural substrates and products: NAD+ + [heat shock protein 10]-N6-acetyl-L-lysine56 -> nicotinamide + [heat shock protein 10]-L-lysine + 2'-O-acetyl-ADP-ribose
Function: metabolism (isoform SIRT3 levels modulate mitochondrial protein folding); physiological function (acetylation of heat shock protein 10 by isoform SIRT3 enhances medium-chain acyl-CoA dehydrogenase folding, enzyme activity, and fat oxidation)
Localisation: mitochondrion
Source tissue: liver

Weiser, B.P.; Eckenhoff, R.G. Propofol inhibits SIRT2 deacetylase through a conformation-specific, allosteric site (2015), J. Biol. Chem., 290, 8559-8568.
Organisms: Homo sapiens, Rattus norvegicus
Natural substrates and products: NAD+ + [alpha-tubulin]-N6-acyl-L-lysine -> nicotinamide + [alpha-tubulin]-L-lysine + 2'-O-acyl-ADP-ribose [Rattus norvegicus, Homo sapiens]
Inhibitors (-): (7aS,12aS)-7-(4-chlorophenyl)-1,6,7,7a,12,12a-hexahydroindolo[3,2-c]pyrazolo[3,4-f]quinoline (about 5% inhibition at 0.05 mM) [Rattus norvegicus]; (7aS,12aS)-7-(4-methoxyphenyl)-1,6,7,7a,12,12a-hexahydroindolo[3,2-c]pyrazolo[3,4-f]quinoline (about 38% inhibition at 0.05 mM) [Rattus norvegicus]; (7aS,12aS)-7-phenyl-1,6,7,7a,12,12a-hexahydroindolo[3,2-c]pyrazolo[3,4-f]quinoline (about 18% inhibition at 0.05 mM) [Rattus norvegicus]; (7aS,12aS)-7-[4-(thiophen-2-yl)phenyl]-1,6,7,7a,12,12a-hexahydroindolo[3,2-c]pyrazolo[3,4-f]quinoline (about 16% inhibition at 0.05 mM) [Rattus norvegicus]; (7aS,12aS)-9-bromo-7-(4-chlorophenyl)-1,6,7,7a,12,12a-hexahydroindolo[3,2-c]pyrazolo[3,4-f]quinoline (about 50% inhibition at 0.05 mM) [Rattus norvegicus]; (7aS,12aS)-9-bromo-7-(4-fluorophenyl)-1,6,7,7a,12,12a-hexahydroindolo[3,2-c]pyrazolo[3,4-f]quinoline (about 65% inhibition at 0.05 mM) [Rattus norvegicus]; (7aS,12aS)-9-bromo-7-(4-methoxyphenyl)-1,6,7,7a,12,12a-hexahydroindolo[3,2-c]pyrazolo[3,4-f]quinoline (about 65% inhibition at 0.05 mM) [Rattus norvegicus]; (7aS,12aS)-9-bromo-7-phenyl-1,6,7,7a,12,12a-hexahydroindolo[3,2-c]pyrazolo[3,4-f]quinoline (about 70% inhibition at 0.05 mM) [Rattus norvegicus]; (7aS,12aS)-9-bromo-7-[4-(furan-2-yl)phenyl]-1,6,7,7a,12,12a-hexahydroindolo[3,2-c]pyrazolo[3,4-f]quinoline (about 78% inhibition at 0.05 mM) [Rattus norvegicus]; meta-azi-propofol (only binds specifically and competitively to the enzyme when co-equilibrated with other substrates) [Homo sapiens, Rattus norvegicus]; propofol (only binds specifically and competitively to the enzyme when co-equilibrated with other substrates) [Homo sapiens, Rattus norvegicus]
Source tissue: brain [Rattus norvegicus]
Subunits: x * 37000, SDS-PAGE [Rattus norvegicus, Homo sapiens]
Molecular weight: 37000 Da (x * 37000, SDS-PAGE) [Rattus norvegicus, Homo sapiens]

Song, H.Y.; Park, S.H.; Kang, H.J.; Vassilopoulos, A. Deacetylation assays to unravel the interplay between sirtuins (SIRT2) and specific protein-substrates (2016), J. Vis. Exp., 108, 53563.
Organisms: Homo sapiens
Natural substrates and products: NAD+ + [protein]-N6-acyl-L-lysine -> nicotinamide + [protein]-L-lysine + 2'-O-acyl-ADP-ribose
Localisation: cytoplasm

Fang, M.; Guo, W.R.; Park, Y.; Kang, H.G.; Zarbl, H. Enhancement of NAD+-dependent SIRT1 deacetylase activity by methylselenocysteine resets the circadian clock in carcinogen-treated mammary epithelial cells (2015), Oncotarget, 6, 42879-42891.
Organisms: Homo sapiens, Rattus norvegicus
Natural substrates and products: NAD+ + [BMAL1 protein]-N6-acyl-L-lysine -> nicotinamide + [BMAL1 protein]-L-lysine + 2'-O-acyl-ADP-ribose [Rattus norvegicus, Homo sapiens]
Cofactors: NAD+ (dependent on) [Rattus norvegicus, Homo sapiens]
Inhibitors (-): cambinol [Homo sapiens, Rattus norvegicus]; Ex257 (specific inhibitor of isoform SIRT1) [Homo sapiens, Rattus norvegicus]; N-methyl-N-nitrosourea [Homo sapiens, Rattus norvegicus]
Source tissue: mammary epithelial cell [Rattus norvegicus, Homo sapiens]; MCF-10A cell [Homo sapiens]

Zhang, Y.; Bharathi, S.S.; Rardin, M.J.; Uppala, R.; Verdin, E.; Gibson, B.W.; Goetzman, E.S. SIRT3 and SIRT5 regulate the enzyme activity and cardiolipin binding of very long-chain acyl-CoA dehydrogenase (2015), PLoS ONE, 10, e0122297.
Organisms: Mus musculus
Natural substrates and products: NAD+ + [very long-chain acyl-CoA dehydrogenase]-N6-acetyl-L-lysine -> nicotinamide + [very long-chain acyl-CoA dehydrogenase]-L-lysine + 2'-O-acetyl-ADP-ribose
Source tissue: liver
Variants: H248Y (inactive)

Tulino, R.; Benjamin, A.C.; Jolinon, N.; Smith, D.L.; Chini, E.N.; Carnemolla, A.; Bates, G.P. SIRT1 activity is linked to its brain region-specific phosphorylation and is impaired in Huntington's disease mice (2016), PLoS ONE, 11, e0145425.
Organisms: Mus musculus
Substrates and products: NAD+ + [Fluor de Lys]-N6-acetyl-L-lysine -> nicotinamide + [Fluor de Lys]-L-lysine + 2'-O-acetyl-ADP-ribose
Cofactors: NAD+ (dependent on)
Activators (+): AMP-activated protein kinase-alpha1 (positive regulator of SIRT1 function)
Expression: down-regulated (isoform SIRT1 activity is down-regulated in the brains of two complementary Huntington's disease mouse models)
Source tissue: brain; cerebellum; striatum
Post-translational modification: phosphoprotein

Teng, Y.B.; Jing, H.; Aramsangtienchai, P.; He, B.; Khan, S.; Hu, J.; Lin, H.; Hao, Q. Efficient demyristoylase activity of SIRT2 revealed by kinetic and structural studies (2015), Sci. Rep., 5, 8529.
Organisms: Homo sapiens
Natural substrates and products: NAD+ + [protein]-N6-acetyl-L-lysine -> nicotinamide + [protein]-L-lysine + 2'-O-acetyl-ADP-ribose; NAD+ + [protein]-N6-myristoyl-L-lysine -> nicotinamide + [protein]-L-lysine + 2'-O-myristoyl-ADP-ribose (demyristoylase activity of SIRT2 is 5fold more efficient than its deacetylase activity)
Substrates and products: NAD+ + [BHJH-TM1 protein]-N6-myristoyl-L-lysine -> nicotinamide + [BHJH-TM1 protein]-L-lysine + 2'-O-myristoyl-ADP-ribose; NAD+ + [histone H2B]-N6-acetyl-L-lysine12 -> nicotinamide + [histone H2B]-L-lysine + 2'-O-acetyl-ADP-ribose; NAD+ + [histone H2B]-N6-myristoyl-L-lysine12 -> nicotinamide + [histone H2B]-L-lysine + 2'-O-myristoyl-ADP-ribose; NAD+ + [histone H3]-N6-acetyl-L-lysine9 -> nicotinamide + [histone H3]-L-lysine9 + 2'-O-acetyl-ADP-ribose; NAD+ + [histone H3]-N6-myristoyl-L-lysine9 -> nicotinamide + [histone H3]-L-lysine + 2'-O-myristoyl-ADP-ribose; NAD+ + [histone H4]-N6-acetyl-L-lysine16 -> nicotinamide + [histone H4]-L-lysine16 + 2'-O-acetyl-ADP-ribose; NAD+ + [histone H4]-N6-myristoyl-L-lysine16 -> nicotinamide + [histone H4]-L-lysine + 2'-O-myristoyl-ADP-ribose
Cofactors: NAD+ (dependent on)
KM: 0.00024 mM for [histone H3]-N6-myristoyl-L-lysine9 (at pH 8.0 and 37°C); 0.019 mM for [histone H3]-N6-acetyl-L-lysine9 (at pH 8.0 and 37°C)
kcat: 0.018 s-1 for [histone H3]-N6-myristoyl-L-lysine9 (at pH 8.0 and 37°C); 0.275 s-1 for [histone H3]-N6-acetyl-L-lysine9 (at pH 8.0 and 37°C)
kcat/KM: 14.5 mM-1 s-1 for [histone H3]-N6-acetyl-L-lysine9 (at pH 8.0 and 37°C); 74 mM-1 s-1 for [histone H3]-N6-myristoyl-L-lysine9 (at pH 8.0 and 37°C)
Crystal structure: in complex with BHJH-TM1 protein, hanging drop vapor diffusion method, using 25% (w/v) PEG 3350, 0.1 M HEPES buffer, pH 7.5
Cloning: expressed in Escherichia coli BL21(DE3) cells
Purification: Ni-NTA column chromatography and Superdex G200 gel filtration

Aragones, G.; Suarez, M.; Ardid-Ruiz, A.; Vinaixa, M.; Rodriguez, M.A.; Correig, X.; Arola, L.; Blade, C. Dietary proanthocyanidins boost hepatic NAD+ metabolism and SIRT1 expression and activity in a dose-dependent manner in healthy rats (2016), Sci. Rep., 6, 24977.
Organisms: Rattus norvegicus
Natural substrates and products: NAD+ + [protein]-N6-acyl-L-lysine -> nicotinamide + [protein]-L-lysine + 2'-O-acyl-ADP-ribose
Substrates and products: NAD+ + L-Arg-L-His-L-Lys-L-Lys(epsilon-acetyl)-7-amido-4-methylcoumarin -> nicotinamide + ?
Function: physiological function (the activation of SIRT1 is significantly associated with improved protection against hepatic triglyceride accumulation)
Expression: up-regulated (grape seed proanthocyanidin consumption robustly enhances both the hepatic Sirt1 mRNA levels and SIRT1 activity in a dose-dependent manner)
Source tissue: liver

Pasha, J.; Kandagatla, B.; Sen, S.; Seerapu, G.; Bujji, S.; Haldar, D.; Nanduri, S.; Oruganti, S. Amberlyst-15 catalyzed Povarov reaction of N-arylidene-1H-indazol-6-amines and indoles: a greener approach to the synthesis of exo-1,6,7,7a,12,12a-hexahydroindolo[3,2-c]pyrazolo[3,4-f]quinolines as potential sirtuin inhibitors (2015), Tetrahedron Lett., 56, 2289-2292.
Organisms: Homo sapiens
Inhibitors (-): cambinol; EX-527; sirtinol; splitomicin; tenovin-1; tenovin-6

Cattelan, A.; Ceolotto, G.; Bova, S.; Albiero, M.; Kuppusamy, M.; De Martin, S.; Semplicini, A.; Fadini, G.P.; de Kreutzenberg, S.V.; Avogaro, A. NAD+-dependent SIRT1 deactivation has a key role on ischemia-reperfusion-induced apoptosis (2015), Vascul. Pharmacol., 70, 35-44.
Organisms: Rattus norvegicus
Natural substrates and products: NAD+ + [Fluor de Lys protein]-N6-acyl-L-lysine -> nicotinamide + [Fluor de Lys protein]-L-lysine + 2'-O-acyl-ADP-ribose
Cofactors: NAD+ (dependent on)
Activators (+): resveratrol (resveratrol restores SIRT1 activity and NAD+ level by an AMPK-dependent mechanism)
Inhibitors (-): sirtinol
Function: malfunction (NAD+-dependent SIRT1 deactivation has a key role on ischemia-reperfusion-induced apoptosis)
Expression: up-regulated (ischemia-reperfusion induces a transient upregulation of isoform SIRT1)
Source tissue: cardiomyocyte; heart

Zhu, A.Y.; Zhou, Y.; Khan, S.; Deitsch, K.W.; Hao, Q.; Lin, H. Plasmodium falciparum Sir2A preferentially hydrolyzes medium and long chain fatty acyl lysine (2012), ACS Chem. Biol., 7, 155-159 .
Organisms: Plasmodium falciparum
Substrates and products: the enzyme preferentially hydrolyzes medium and long chain fatty acyl lysine. The deacetylase activity of the enzyme is weak; [histone H3]-N6-acetyl-L-lysine9 + NAD+ + H2O -> [histone H3]-L-lysine9 + 2''-O-acetyl-ADP-D-ribose + nicotinamide (least efficient substrate); [histone H3]-N6-butyryl-L-lysine9 + NAD+ + H2O -> [histone H3]-L-lysine9 + 2''-O-butyryl-ADP-D-ribose + nicotinamide; [histone H3]-N6-myristoyl-L-lysine9 + NAD+ + H2O -> [histone H3]-L-lysine9 + 2''-O-myristoyl-ADP-D-ribose + nicotinamide (best substrate); [histone H3]-N6-octanoyl-L-lysine9 + NAD+ + H2O -> [histone H3]-L-lysine9 + 2''-O-octanoyl-ADP-D-ribose + nicotinamide
Cofactors: NAD+
KM: 0.001 mM for [histone H3]-N6-myristoyl-L-lysine9 (Km below 0.001 mM, at pH 8.0 and 37°C); 0.0012 mM for [histone H3]-N6-octanoyl-L-lysine9 (at pH 8.0 and 37°C); 0.008 mM for [histone H3]-N6-butyryl-L-lysine9 (at pH 8.0 and 37°C); 0.039 mM for [histone H3]-N6-acetyl-L-lysine9 (at pH 8.0 and 37°C)
kcat: 0.001 s-1 for [histone H3]-N6-acetyl-L-lysine9 (at pH 8.0 and 37°C); 0.001 s-1 for [histone H3]-N6-butyryl-L-lysine9 (at pH 8.0 and 37°C); 0.001 s-1 for [histone H3]-N6-octanoyl-L-lysine9 (at pH 8.0 and 37°C); 0.01 s-1 for [histone H3]-N6-myristoyl-L-lysine9 (Km below 0.001 mM, at pH 8.0 and 37°C)
kcat/KM: 0.026 mM-1 s-1 for [histone H3]-N6-acetyl-L-lysine9 (at pH 8.0 and 37°C); 0.16 mM-1 s-1 for [histone H3]-N6-butyryl-L-lysine9 (at pH 8.0 and 37°C); 0.92 mM-1 s-1 for [histone H3]-N6-octanoyl-L-lysine9 (at pH 8.0 and 37°C); 10 mM-1 s-1 for [histone H3]-N6-myristoyl-L-lysine9 (Km above 10 1/sec*mM, at pH 8.0 and 37°C)
Function: physiological function (the enzyme regulates the expression of surface antigens to evade the detection by host immune surveillance by removing medium and long chain fatty acyl groups from protein lysine residues)
Crystal structure: in complex with [histone H3]-N6-myristoyl-L-lysine9, hanging drop vapor diffusion method, using 16% (w/v) PEG 3350, 0.1 M NaF, 7% (v/v) formamide
Cloning: expressed in Escherichia coli BL21 cells
Purification: Ni-affinity column chromatography and Superdex 75 gel filtration

Whitaker, R.; Faulkner, S.; Miyokawa, R.; Burhenn, L.; Henriksen, M.; Wood, J.G.; Helfand, S.L. Increased expression of Drosophila Sir2 extends life span in a dose-dependent manner (2013), Aging, 5, 682-691 .
Organisms: Drosophila melanogaster
Natural substrates and products: [protein]-N6-acetyl-L-lysine + NAD+ + H2O -> [protein]-L-lysine + 2''-O-acetyl-ADP-D-ribose + nicotinamide (overall reaction)
Cofactors: NAD+ (dependent on)
Function: physiological function (increased enzyme expression of extends life span in a dose-dependent manner)

Anand, C.; Garg, R.; Ghosh, S.; Nagaraja, V. A Sir2 family protein Rv1151c deacetylates HU to alter its DNA binding mode in Mycobacterium tuberculosis (2017), Biochem. Biophys. Res. Commun., 493, 1204-1209 .
Organisms: Mycobacterium tuberculosis
Substrates and products: [HU protein]-N6-acetyl-L-lysine + NAD+ + H2O -> [HU protein]-L-lysine + 2''-O-acetyl-ADP-D-ribose + nicotinamide (overall reaction)
Cofactors: NAD+
Metals and ions: Mg2+ (1 mM used in assay conditions)
Cloning: expressed in Mycobacterium smegmatis mc2155 cells
Purification: Ni-NTA column chromatography

Sauve, A.A.; Celic, I.; Avalos, J.; Deng, H.; Boeke, J.D.; Schramm, V.L. Chemistry of gene silencing the mechanism of NAD+-dependent deacetylation reactions (2001), Biochemistry, 40, 15456-15463 .
Organisms: Thermotoga maritima
Substrates and products: 2 KKGQSTSRHKKAcLMFKTEG + 2 NAD+ + 2 H2O -> KKGQSTSRHKKLMFKTEG + 2''-O-acetyl-ADP-D-ribose + 3''-O-acetyl-ADP-D-ribose + nicotinamide
Cofactors: NAD+

Sauve, A.A.; Schramm, V.L. Sir2 regulation by nicotinamide results from switching between base exchange and deacetylation chemistry (2003), Biochemistry, 42, 9249-9256 .
Organisms: Archaeoglobus fulgidus, Mus musculus, Saccharomyces cerevisiae
Natural substrates and products: [protein]-L-lysine + 2''-O-acetyl-ADP-D-ribose + nicotinamide <=> [protein]-N6-acetyl-L-lysine + NAD+ + H2O [Mus musculus, Saccharomyces cerevisiae, Archaeoglobus fulgidus]; [protein]-N6-acetyl-L-lysine + NAD+ -> [protein]-N6-[1,1-(5-adenosylyl-alpha-D-ribose-1,2-di-O-yl)ethyl]-L-lysine + nicotinamide [Mus musculus, Saccharomyces cerevisiae, Archaeoglobus fulgidus]; [protein]-N6-acetyl-L-lysine + NAD+ + H2O <=> [protein]-L-lysine + 2''-O-acetyl-ADP-D-ribose + nicotinamide (overall reaction) [Mus musculus, Saccharomyces cerevisiae, Archaeoglobus fulgidus]; [protein]-N6-[1,1-(5-adenosylyl-alpha-D-ribose-1,2-di-O-yl)ethyl]-L-lysine + H2O -> [protein]-L-lysine + 2''-O-acetyl-ADP-D-ribose [Mus musculus, Saccharomyces cerevisiae, Archaeoglobus fulgidus]
Substrates and products: KKGQSTSRHKKAcLMFKTEG + NAD+ + H2O <=> KKGQSTSRHKKLMFKTEG + 2''-O-acetyl-ADP-D-ribose + nicotinamide [Mus musculus, Saccharomyces cerevisiae, Archaeoglobus fulgidus]; KKGQSTSRHKLMFKTEG + 2''-O-acetyl-ADP-D-ribose + nicotinamide <=> KKGQSTSRHKKAcLMFKTEG + NAD+ + H2O [Mus musculus, Saccharomyces cerevisiae, Archaeoglobus fulgidus]
Cofactors: NAD+ [Mus musculus, Saccharomyces cerevisiae, Archaeoglobus fulgidus]
Inhibitors (-): Benzamide (5% inhibition at 5 mM) [Archaeoglobus fulgidus]; Benzamide (44% inhibition at 5 mM) [Mus musculus]; Isonicotinamide (4% inhibition at 5 mM) [Archaeoglobus fulgidus]; Isonicotinamide (18% inhibition at 5 mM) [Mus musculus]; Isonicotinamide (5% inhibition at 42 mM) [Saccharomyces cerevisiae]; not inhibited by benzamide [Saccharomyces cerevisiae]; nicotinamide [Archaeoglobus fulgidus, Mus musculus, Saccharomyces cerevisiae]; Pyrazinamide (4% inhibition at 5 mM) [Archaeoglobus fulgidus]; Pyrazinamide (1% inhibition at 5 mM) [Mus musculus, Saccharomyces cerevisiae]; Thionicotinamide (4% inhibition at 5 mM) [Archaeoglobus fulgidus]; Thionicotinamide (16% inhibition at 5 mM) [Mus musculus]; Thionicotinamide (15% inhibition at 5 mM) [Saccharomyces cerevisiae]
KM: 0.037 mM for nicotinamide (at pH 5.0 and 37°C) [Mus musculus, Saccharomyces cerevisiae, Archaeoglobus fulgidus]; 0.127 mM for nicotinamide (at pH 5.0 and 37°C) [Mus musculus, Saccharomyces cerevisiae, Archaeoglobus fulgidus]; 0.16 mM for nicotinamide (at pH 5.0 and 37°C) [Mus musculus, Saccharomyces cerevisiae, Archaeoglobus fulgidus]

Smith, B.C.; Denu, J.M. Sir2 protein deacetylases evidence for chemical intermediates and functions of a conserved histidine (2006), Biochemistry, 45, 272-282 .
Organisms: Saccharomyces cerevisiae
Natural substrates and products: [protein]-N6-acetyl-L-lysine + NAD+ -> [protein]-N6-[1,1-(5-adenosylyl-alpha-D-ribose-1,2-di-O-yl)ethyl]-L-lysine + nicotinamide; [protein]-N6-acetyl-L-lysine + NAD+ + H2O -> [protein]-L-lysine + 2''-O-acetyl-ADP-D-ribose + nicotinamide (overall reaction); [protein]-N6-[1,1-(5-adenosylyl-alpha-D-ribose-1,2-di-O-yl)ethyl]-L-lysine + H2O -> [protein]-L-lysine + 2''-O-acetyl-ADP-D-ribose
Substrates and products: KSTGGAcKAPRKQ + NAD+ + H2O -> KSTGGKAPRKQ + 2''-O-acetyl-ADP-D-ribose + nicotinamide; [histone H3]-N6-acetyl-L-lysine + NAD+ + H2O -> [histone H3]-L-lysine + 2''-O-acetyl-ADP-D-ribose + nicotinamide
Cofactors: NAD+
kcat/KM: 0.15 mM-1 s-1 for KSTGGAcKAPRKQ (mutant enzyme H135A, at pH 7.5 and 25°C); 2.2 mM-1 s-1 for KSTGGAcKAPRKQ (wild type enzyme, at pH 7.5 and 25°C)
Variants: H135A (the kcat/Km profile for the mutant exhibits no pH dependence over the range tested (pH 5.4-9.4), with kcat/Km values 2 orders of magnitude lower than wild type at high pH values)

Enzyme: EC 2.3.1.286: protein acetyllysine N-acetyltransferase.
Geng 2011, Names used: SIRT1
Zhao 2013, Protein: SIRT1 (Q96EB6)
Zhao 2013, Names used: SIRT1; sirtuin 1
Schlicker 2008, Protein: SIRT3 (Q9NTG7)
Schlicker 2008, Names used: SIRT3
Moniot 2013, Protein: SIRT2 (Q8IXJ6)
Moniot 2013, Names used: SIRT2
Li 2007, Protein: SIRT1 (Q96EB6)
Li 2007, Names used: SIRT1
Lutz 2014, Protein: SIRT3 (Q9NTG7)
Lutz 2014, Names used: SIRT3; sirtuin 3
Guan 2014, Protein: SIRT1 (Q96EB6), SIRT3 (Q9NTG7)
Guan 2014, Names used: SIRT1; SIRT3
Fischer 2012, Protein: SIRT3 (Q9NTG7)
Fischer 2012, Names used: SIRT3
Gertz 2012, Protein: SIRT3 (Q9NTG7)
Gertz 2012, Names used: SIRT3
Onyango 2002, Protein: SIRT3 (Q9NTG7)
Onyango 2002, Names used: SIRT3
Guo 2012, Protein: Sirt1 (Q923E4)
Guo 2012, Names used: SIRT1
Cohen 2004, Protein: SIRT1 (Q96EB6) [Homo sapiens, Rattus norvegicus]
Cohen 2004, Names used: SIRT1 [Homo sapiens, Rattus norvegicus]
Yamagata 2014, Protein: SIRT2 (Q8IXJ6)
Yamagata 2014, Names used: SIRT2
Rumpf 2015, Protein: SIRT2 (Q8IXJ6), SIRT3 (Q9NTG7)
Rumpf 2015, Names used: SIRT2; SIRT3
Bhalla 2016, Names used: SIRT1 (isoform)
Yang 2015, Protein: SIRT3 (Q9NTG7)
Yang 2015, Names used: SIRT3
Lee 2015, Protein: SIRT1 (Q96EB6)
Lee 2015, Names used: SIRT1; sirtuin 1
Lu 2015, Protein: Sirt3 (Q8R104)
Lu 2015, Names used: SIRT3; sirtuin 3
Weiser 2015, Protein: SIRT2 (Q8IXJ6) [Homo sapiens]
Weiser 2015, Names used: SIRT2 [Rattus norvegicus, Homo sapiens]
Song 2016, Protein: SIRT2 (Q8IXJ6)
Song 2016, Names used: SIRT2
Fang 2015, Protein: SIRT1 (Q96EB6) [Homo sapiens]
Fang 2015, Names used: SIRT1 [Rattus norvegicus, Homo sapiens]
Zhang 2015, Protein: Sirt3 (Q8R104)
Zhang 2015, Names used: SIRT3 (isoform); SIRT5 (isoform)
Tulino 2016, Protein: Sirt1 (Q923E4)
Tulino 2016, Names used: SIRT1
Teng 2015, Protein: SIRT2 (Q8IXJ6)
Teng 2015, Names used: SIRT2
Aragones 2016, Names used: SIRT1; sirtuin 1
Pasha 2015, Protein: SIRT2 (Q8IXJ6)
Pasha 2015, Names used: Sir-2
Cattelan 2015, Names used: SIRT1
Zhu 2012, Protein: Sir2A (Q8IE47)
Zhu 2012, Names used: protein lysine deacetylase; Sir2A
Whitaker 2013, Names used: silent information regulator 2; Sir2
Anand 2017, Names used: Rv1151c; Sir2
Sauve 2001, Names used: Sir2
Sauve 2003, Names used: Sir2Af2 [Archaeoglobus fulgidus]; Sir2alpha [Mus musculus]; Sir2p [Saccharomyces cerevisiae]
Smith 2006, Names used: HST2; Sir2